HS3ST5: pathway-derived functional interactions
Reactome functional interaction network. Organism: Homo sapiens.

- HS3ST5 acts on [catalysis] AGRN, GPC1, GPC2, GPC3, GPC4, GPC5, GPC6, HSPG2, SDC1, SDC2, SDC3, SDC4.